Proteasomal Pup-dependent pathway in Rothia mucilaginosa (strain DY-18) (Stomatococcus mucilaginosus)

Class: Protein degradation

Member: Pup--protein ligase, gene pafA (RMDY18_10370), UniProt D2NT93, EC 6.3.1.19
  ATP + [prokaryotic ubiquitin-like protein]-L-glutamate + [protein]-L-lysine = ADP + phosphate + N(6)-([prokaryotic ubiquitin-like protein]-gamma-L-glutamyl)-[protein]-L-lysine.
  Evidence for the pathway: by sequence model
Member: Prokaryotic ubiquitin-like protein Pup, gene pup (RMDY18_10360), UniProt D2NT92
  Function: Protein modifier that is covalently attached to lysine residues of substrate proteins, thereby targeting them for proteasomal degradation. The tagging system is termed pupylation.
  Evidence for the pathway: by sequence model
